Organism: Brucella abortus biovar 1 (strain 9-941)

Sub-pathway: CDP-diacylglycerol from sn-glycerol 3-phosphate
Step 3 of 3: Phosphatidate cytidylyltransferase, gene cdsA (BruAb1_1163), UniProt P0C102, EC 2.7.7.41
  a 1,2-diacyl-sn-glycero-3-phosphate + CTP + H(+) => a CDP-1,2-diacyl-sn-glycerol + diphosphate [RHEA:16229]
  Location: Cell inner membrane; Multi-pass membrane protein
  Evidence for the pathway: by similarity

Pathway: CDP-diacylglycerol biosynthesis (phospholipid metabolism) in Brucella abortus biovar 1 (strain 9-941).
